# EGFR/ErbB-2/ErbB-4 inhibitor
Type: synthetic organic

Targets:
epidermal growth factor receptor [EGFR] (inhibitor, inhibition; pIC50 9.5; human; PMID 16480284)
erb-b2 receptor tyrosine kinase 2 [ERBB2] (inhibitor, inhibition; pIC50 9.0; human; PMID 16480284)
erb-b2 receptor tyrosine kinase 4 [ERBB4] (inhibitor, inhibition; pIC50 9.3; human; PMID 16480284)